A KEGG ortholog group

## Functional classification
* KEGG Orthology (KO) > Brite Hierarchies > Protein families: metabolism > Glycosyltransferases
* Glycosyltransferases > Polysaccharide > Structural polysaccharide

The ortholog described above: mixed-linked glucan synthase
KEGG ortholog K20923
Symbol: CSLF
EC: 2.4.1.-

## Genes in model organisms
* Oryza sativa japonica (Japanese rice): 107276327, CSLF9, CSFL8, CSLF2, CSLF4, CSLF3, CSLF6, CSLF7

## Cross-references
* GO: 0016760
* TC: 4.D.3.1.8
* CAZy: GT2

## References
* Yin Y et al. A survey of plant and algal genomes and transcriptomes reveals new insights into the evolution and function of the cellulose synthase superfamily. BMC Genomics 15:260 (2014) PMID:24708035
